One subsystem of Published model iMO1056, a genome-scale metabolic model of Pseudomonas aeruginosa PAO1: 1 reaction.
The model file names no subsystems; reactions are grouped by the subsystem or pathway that their identifiers have in BiGG, VMH, KEGG or MetaCyc, so a group may be only a fragment of its pathway.

Boundary reactions, cytosol, closed by default: Nicotinamide adenine dinucleotide - reduced.

Subsystem: '